Organism: Burkholderia pseudomallei (strain K96243)

Sub-pathway: AMP from IMP
Step 1 of 2: Adenylosuccinate synthetase, gene purA (BPSL1524), UniProt Q63US2, EC 6.3.4.4
  IMP + L-aspartate + GTP = N(6)-(1,2-dicarboxyethyl)-AMP + GDP + phosphate + 2 H(+) [RHEA:15753]
  Cofactors: Mg(2+)
  Location: Cytoplasm
  Evidence for the pathway: by sequence model

Pathway: AMP biosynthesis via de novo pathway (purine metabolism) in Burkholderia pseudomallei (strain K96243).
